# Etryptamine acetate (USAN)
KEGG drug D04092

[Properties]
- Formula: C12H16N2. C2H4O2
- Exact mass: 248.1525
- Mol weight: 248.32

[Efficacy]
- Stimulant (central), Monoamine oxidase (MAO) inhibitor

[Targets]
- MAO

[Pathways of the targets]
- Drug metabolism - cytochrome P450 (hsa00982)
- Serotonergic synapse (hsa04726)
- Dopaminergic synapse (hsa04728)

[Class]
- Neuropsychiatric agent
- DG01568  MAO inhibitor
- DG01519  Non-selective monoamine oxidase inhibitor

[Classification]
- Drug groups > Neuropsychiatric agent > DG01568  MAO inhibitor > DG01519  Non-selective monoamine oxidase inhibitor
- Target-based classification of drugs > Enzymes > Oxidoreductases (EC1) > Amine oxidases > MAO
- Narcotics and psychotropics in Japan [br08308.html] > Narcotics by Cabinet Order Article 1 (163 substances)

[Cross-references]
- CAS: 118-68-3
- PubChem: 17398024
- LigandBox: D04092
- NIKKAJI: J300.492I
